4 reactions in ModelSEED biochemistry, ordered through shared intermediates.

1. UDP-N-acetylglucosamine => H2O + UDP-2-acetamido-2,6-dideoxy-beta-L-arabino-hexos-4-ulose
  UDP-N-acetylglucosamine hydro-lyase (inverting; UDP-2-acetamido-2,6-dideoxy-beta-L-arabino-hexos-4-ulose-forming), rxn16543; EC 4.2.1.115
2. UDP-2-acetamido-2,6-dideoxy-beta-L-arabino-hexos-4-ulose <=> UDP-2-acetamido-2,6-dideoxy-beta-L-lyxo-4-hexulose
  unnamed reaction, rxn47492; dG'0 0.0 +/- 0.0 kcal/mol (eQuilibrator)
3. NAD-P-OR-NOP + UDP-N-acetyl-beta-L-rhamnosamine <=> H+ + NADH-P-OR-NOP + UDP-2-acetamido-2,6-dideoxy-beta-L-lyxo-4-hexulose
  unnamed reaction, rxn45736
4. UDP-N-acetyl-beta-L-rhamnosamine <=> UDP-N-acetyl-beta-L-quinovosamine
  unnamed reaction, rxn48030; dG'0 0.0 +/- 0.0 kcal/mol (eQuilibrator)

The MetaCyc pathway above is UDP-N-acetyl-β-L-quinovosamine biosynthesis.
Classes: UDP-sugar Biosynthesis; Sugar Nucleotide Biosynthesis; Sugar Biosynthesis; Carbohydrate Biosynthesis
Contained in: superpathway of UDP-N-acetylglucosamine-derived O-antigen building blocks biosynthesis